chloromethane + H2O = methanol + chloride + H(+)
Rhea reaction RHEA:67720

Left side:
- chloromethane: CHEBI:36014; formula CH3Cl, charge 0; SMILES CCl
- H2O [water]: CHEBI:15377; formula H2O, charge 0; SMILES O
Right side:
- methanol: CHEBI:17790; formula CH4O, charge 0; SMILES CO
- chloride: CHEBI:17996; formula Cl, charge -1; SMILES [Cl-]
- H(+) [hydron]: CHEBI:15378; formula H, charge 1; SMILES [H+]
Reaction SMILES (left to right): [H]C([H])([H])Cl.[H]O[H]>>CO.[Cl-].[H+]
Status: approved, chemically balanced.
Specific form of: 1-haloalkane + H2O = a halide anion + a primary alcohol + H(+) (RHEA:19081)

Literature: PMID:4019411
